Organism: Homo sapiens
Type: enzyme
Location: Nucleus
General function: Involved in sequence-specific DNA binding transcription factor activity
Specific function: Nuclear hormone receptor. Involved in the retinoic acid response pathway. Binds 9-cis retinoic acid (9C-RA). ARF6 acts as a key regulator of the tissue-specific adipocyte P2 (aP2) enhancer
Domains: Hormone_recep (PF00104), zf-C4 (PF00105), DUF3345 (PF11825)

Associated metabolites:
9-cis-Retinoic acid; all-trans-Retinoic acid; Adapalene (PMID 8142113, 10651997); Bexarotene (PMID 11702369, 18765556, 17483357, 17008586, 15897247, 16495926, 14700480, 15632250, 15056048); Acitretin (PMID 9074840, 9153406)

Gene Ontology:
Component: nucleus; intracellular membrane-bounded organelle; membrane-bounded organelle; organelle
Function: dna binding; molecular transducer activity; signal transducer activity; nucleic acid binding; sequence-specific dna binding transcription factor activity; receptor activity; sequence-specific dna binding; ligand-dependent nuclear receptor activity; steroid hormone receptor activity; ion binding; zinc ion binding; transition metal ion binding; binding; metal ion binding; cation binding
Process: regulation of transcription, dna-dependent; regulation of transcription; regulation of gene expression; regulation of macromolecule metabolic process; regulation of metabolic process; regulation of biological process; biological regulation

References:
PMID 9267036, PMID 10567404, PMID 15047147, PMID 2159111, PMID 1310260, PMID 11259580, PMID 14981089, PMID 16574651, PMID 16912044, PMID 7925381, PMID 7746322, PMID 7760929, PMID 9698548

Protein: Retinoic acid receptor RXR-alpha (gene RXRA, UniProt P19793, HMDBP01926, locus 9q34.3); also called Nuclear receptor subfamily 2 group B member 1, Retinoid X receptor alpha